FGFR3 (Homo sapiens): relations recorded in INOH
Pathway Commons derived these pairs by rule from the database's reactions. Any PMIDs belong to those reactions, and may not test the pair. Where INOH names a whole class, such as kinases, every member is listed, tested or not.

FGFR3 changes the state of AKT1 [PMID 1374684, 1381348, 2466336, 2833705, 7543144, 7624799 and 118 more]; AKT2 [PMID 1374684, 1381348, 2466336, 2833705, 7543144, 7624799 and 123 more]; AKT3 [PMID 1374684, 1381348, 2466336, 2833705, 7543144, 7624799 and 118 more].
FGFR3 controls phosphorylation of AKT1 [PMID 15996891, 16303314]; AKT2 [PMID 15996891, 16303314]; AKT3 [PMID 15996891, 16303314].